pH Dependent general base catalyzed activation rather than isocyanate liberation may explain the superior anticancer efficacy of laromustine compared to related 1,2-bis(methylsulfonyl)-1-(2-chloroethyl)hydrazine prodrugs
pH Dependent general base catalyzed activation rather than isocyanate liberation may explain the superior anticancer efficacy of laromustine compared to related 1,2-bis(methylsulfonyl)-1-(2-chloroethyl)hydrazine prodrugs. P. G. Penketh, et al. Chem Biol Drug Des. ;91(1):62-74. PMC5740024, F1

Panel A, The generation of 90CE from acyl, alkoxycarbonyl, and alkylaminocarbonyl prodrugs. Prodrugs with acyl or alkoxycarbonyl N-2 substitutions are activated metabolically, whereas aminocarbonyl N-2 substituents are primarily activated by spontaneous base catalyzed hydrolysis. The alkylaminocarbonyl prodrugs also produce a reactive isocyanate during 90CE generation that is capable of inhibiting enzymes with essential active site thiol(s) or reacting with non-protein sulfhydryls such as glutathione. 90CE undergoes a rapid elimination reaction to produce a fleeting oxophilic chloroethylating species that can react with O-6 position of DNA guanine. Panel B, Reaction sequence leading to the formation of a highly toxic DNA interstrand cross-link following the O-6 chloroethylation of DNA guanine, and the points where the repair protein MGMT can block cross-link formation. Panel C, Greater therapeutic index (lethal dose 50%/effective dose 50%, LD50/ED50) of a single i.p. dose of the alkylaminocarbonyl based 90CE prodrug laromustine compared to the acyl based prodrug 1-acetyl-1,2-bis(methylsulfonyl)-2-(2-chloroethyl)hydrazine (90AC) towards L1210 leukemia in female CD2F1 mice (pooled historical data 5–14 mice per data point ()). Deaths at the higher dosage levels are due to drug toxicity. The approximate ED50 and LD50 values are indicated. Panel D, Cancer cells frequently utilize aerobic glycolysis (the Warburg effect) as their major energy producing pathway even in the presence of sufficient oxygen for normal aerobic glucose oxidation. This results in the production of only two ATP molecules per glucose molecule versus ~36 via normal oxidative glucose catabolism. The lower ATP yield is compensated for by having a higher pathway flux. To permit this increased glucose flux and manage the high production of lactic and pyruvic acids cancer cells express high levels/activities of glucose transporters and acid extruders (monocarboxylic acid transporters 1 and 4, and proton export systems (,)). This results in atypically high intracellular pH values in cancer cells, and this further promotes glycolysis due to the high pH activation of several glycolytic enzymes (,). For cancer cells the extracellular pH can be quite variable, for a leukemia cell in the circulation the extracellular pH would be ~ 7.4, but in solid tumors due to the inefficient clearance of exported acids the extracellular pH can be much more acidic (). Panel E, Structures of bis(sulfonyl)hydrazine prodrugs possessing chloroethylating activity only (90AC), carbamoylating activity only (ProMIC), and combined chloroethylating and carbamoylating activities (laromustine).

Text mining of the figure suggests these Homo sapiens genes: ACY1, GC, MGMT, MICE
